Relations of Homo sapiens ISY1-RAB43 in Comparative Toxicogenomics Database, through Pathway Commons

ISY1-RAB43 is affected by N(alpha)-methyl-L-tryptophan [PMID 31054353]; acrylamide [PMID 32763439]; doxorubicin [PMID 29803840].